Signed pathway graph from BioCarta. Organism: Homo sapiens.

I-kappa-B-alpha/RELA/p50/ubiquitin promotes (+) protein ubiquitination (process); degradation (process)
RELA/p50 activates or gives rise to (+) RELA/p50
RELA/p50 promotes (+) degradation (process); osteoclast differentiation (process)
RANKL/RANK is a complex of TNFRSF11A, TNFSF11
RANKL/RANK activates or gives rise to (+) FOS; TRAF6
TRAF6 activates or gives rise to (+) MAPK8; IKKs
IKKs promotes (+) protein ubiquitination (process)
p50/RELA/I-kappa-B-alpha promotes (+) protein ubiquitination (process)
FOS activates or gives rise to (+) FOS; FOSL1; FOSL2
FOS activates transcription of (+) IFNB1
FOSL2 promotes (+) osteoclast differentiation (process)
FOSL1 promotes (+) osteoclast differentiation (process)
IFN-beta/IFNAR1/IFNAR2 is a complex of IFNB1, IFNAR1/IFNAR2
IFN-beta/IFNAR1/IFNAR2 activates or gives rise to (+) ISGF3G
ISGF3G inhibits (-) FOS

Genes (12): FOS, FOSL1, FOSL2, IFNAR1, IFNAR2, IFNB1, IRF9, MAPK8, RELA, TNFRSF11A, TNFSF11, TRAF6

Pathway: bone remodeling